# Synthesis; Reverse C-prenylation of phenalenone; Transfer of a prenyl group: reactions of human microbiome metabolites

Source: MiMeDB, the Microbial Metabolites Database

## Reactions (main precursor => main product)
4-Hydroxybenzoic acid => 3-Octaprenyl-4-hydroxybenzoate; enzyme: 4-hydroxybenzoate octaprenyltransferase; found in 1 microbe, among them Escherichia coli; source PathBank
1,4-Dihydroxy-2-naphthoyl-CoA => 2-Demethylmenaquinol 8; enzyme: 1,4-dihydroxy-2-naphthoate octaprenyltransferase; found in 1 microbe, among them Escherichia coli; source PathBank
Octaprenyl diphosphate => 2-Demethylmenaquinol 8; enzyme: 1,4-dihydroxy-2-naphthoate octaprenyltransferase; found in 1 microbe, among them Escherichia coli; source PathBank
1,4-Dihydroxy-2-naphthoic acid => Carbon dioxide; enzyme: 1,4-dihydroxy-2-naphthoate octaprenyltransferase; found in 7 microbes, among them Mycobacterium leprae, Escherichia coli, Bacillus subtilis, Haemophilus influenzae, Mycobacterium bovis, Mycobacterium tuberculosis; source RHEA
4-Hydroxybenzoic acid => diphosphate; enzyme: 4-hydroxybenzoate polyprenyltransferase, mitochondrial; found in 2 microbes, among them Saccharomyces cerevisiae, Schizosaccharomyces pombe; source RHEA
L-Tryptophan => diphosphate; enzyme: Tryptophan prenyltransferase ComQ; found in 2 microbes; source RHEA
L-Tryptophan => diphosphate; enzyme: Tryptophan prenyltransferase ComQ; found in 2 microbes, among them Bacillus subtilis; source RHEA